Drug: Nipocalimab (USAN)
KEGG drug D11666
Also called: Nipocalimab (genetical recombination) (JAN); Nipocalimab-aahu; Imaavy (TN)

Properties
* Formula: C6266H9722N1670O1992S46
* Exact mass: 141707.7937
* Mol weight: 141795.31
* Type: Peptide Monoclonal antibody
* Sequence: (Heavy chain) EVQLLESGGG LVQPGGSLRL SCAASGFTFS TYAMGWVRQA PGKGLEWVSS IGASGSQTRY ADSVKGRFTI SRDNSKNTLY LQMNSLRAED TAVYYCARLA IGDSYWGQGT MVTVSSASTK GPSVFPLAPS SKSTSGGTAA LGCLVKDYFP EPVTVSWNSG ALTSGVHTFP AVLQSSGLYS LSSVVTVPSS SLGTQTYICN VNHKPSNTKV DKKVEPKSCD KTHTCPPCPA PELLGGPSVF LFPPKPKDTL MISRTPEVTC VVVDVSHEDP EVKFNWYVDG VEVHNAKTKP REEQYASTYR VVSVLTVLHQ DWLNGKEYKC KVSNKALPAP IEKTISKAKG QPREPQVYTL PPSREEMTKN QVSLTCLVKG FYPSDIAVEW ESNGQPENNY KTTPPVLDSD GSFFLYSKLT VDKSRWQQGN VFSCSVMHEA LHNHYTQKSL SLSPG (Light chain) QSALTQPASV SGSPGQSITI SCTGTGSDVG SYNLVSWYQQ HPGKAPKLMI YGDSERPSGV SNRFSGSKSG NTASLTISGL QAEDEADYYC SSYAGSGIYV FGTGTKVTVL GQPKAAPSVT LFPPSSEELQ ANKATLVCLI SDFYPGAVTV AWKADSSPVK AGVETTTPSK QSNNKYAASS YLSLTPEQWK SHKSYSCQVT HEGSTVEKTV APTECS (disulfide bridge: H22-H96, H143-H199, H219-L215, H225-H'225, H228-H'228, H260-H320, H366-H424, H'22-H'96, H'143-H'199, H'219-L'215, H'260-H'320, H'366-H'424, L22-L90, L138-L197, L'22-L'90, L'138-L'197)

Efficacy
* Autoimmune disease treatment, Anti-Fc receptor antibody

Diseases
* Generalized myasthenia gravis (anti-acetylcholine receptor antibody positive)
* Generalized myasthenia gravis (anti-muscle-specific tyrosine kinase antibody positive)

Targets
* FCGRT

Classification
* Anatomical Therapeutic Chemical (ATC) classification > L ANTINEOPLASTIC AND IMMUNOMODULATING AGENTS > L04 IMMUNOSUPPRESSANTS > L04A IMMUNOSUPPRESSANTS > L04AL Neonatal fragment crystallizable receptor (FcRn) inhibitors > L04AL03 Nipocalimab
* Therapeutic category of drugs in Japan > 6  Agents against pathologic organisms and parasites > 63  Biological preparations > 639  Miscellaneous > 6399  Others
* Target-based classification of drugs > Not elsewhere classified > Organismal systems > Immune system > FCGRT
* New drug approvals in the USA [br08319.html] > New molecular entities and new therapeutic biological products
* New drug approvals in Europe [br08329.html] > European public assessment reports (EPAR) authorised medicine
* New drug approvals in Japan [br08318.html] > Drugs with new active ingredients
* New drug approvals in the USA, Europe and Japan [br08328.html] > Approval dates by FDA, EMA and PMDA
* Pharmacogenomic biomarkers [br08341.html] > Somatic variations in targeted cancer therapies

Comment
* Treatment of diseases mediated by pathogenic IgG autoantibodies and alloantibodies
* Therapeutic category: 6399
* ATC code: L04AL03
* Product: D11666<JP/US>

Cross-references
* CAS: 2211985-36-1
* PubChem: 405226533
